Organism: Lactococcus lactis subsp. lactis (strain IL1403) (Streptococcus lactis)

Sub-pathway: 1,4-dihydroxy-2-naphthoate from chorismate
Step 2 of 7: 2-succinyl-5-enolpyruvyl-6-hydroxy-3-cyclohexene-1-carboxylate synthase, gene menD (LL0731), UniProt Q9CHK0, EC 2.2.1.9
  isochorismate + 2-oxoglutarate + H(+) = 5-enolpyruvoyl-6-hydroxy-2-succinyl-cyclohex-3-ene-1-carboxylate + CO2 [RHEA:25593]
  Cofactors: Mg(2+), Mn(2+), thiamine diphosphate
  Function: Catalyzes the thiamine diphosphate-dependent decarboxylation of 2-oxoglutarate and the subsequent addition of the resulting succinic semialdehyde-thiamine pyrophosphate anion to isochorismate to yield 2-succinyl-5-enolpyruvyl-6-hydroxy-3-cyclohexene-1-carboxylate (SEPHCHC).
  Evidence for the pathway: by sequence model
Step 5 of 7: 2-succinylbenzoate--CoA ligase, gene menE (LL0728), UniProt Q9CHK3, EC 6.2.1.26
  2-succinylbenzoate + ATP + CoA = 2-succinylbenzoyl-CoA + AMP + diphosphate [RHEA:17009]
  Function: Converts 2-succinylbenzoate (OSB) to 2-succinylbenzoyl-CoA (OSB-CoA).
  Evidence for the pathway: by sequence model

Pathway: 1,4-dihydroxy-2-naphthoate biosynthesis (quinol/quinone metabolism) in Lactococcus lactis subsp. lactis (strain IL1403) (Streptococcus lactis).
